C1y-C4a:O2x-*:C1y+O1a-C1c+O4a; O2x-O1a:C1y-*:C2x-C2b
KEGG reaction class RC01602 (atom-type changes at the reaction centre, the different atoms and the matched atoms)

Substrate-product pairs:
  Strictosidine aglycone / Dialdehyde

Reactions:
  Strictosidine aglycone <=> Dialdehyde (R05844)

Pathways:
  Indole alkaloid biosynthesis (rn00901)
